Co-occurrence of VHL and SDHA Pathogenic Variants: A Case Report
Co-occurrence of VHL and SDHA Pathogenic Variants: A Case Report. Moon Ley Tung, et al. Front Oncol. 2022;12:925582. PMC9300936, F3

Cellular pathways and genes involved in hereditary paraganglioma-pheochromocytoma (PGL/PCC) syndrome and Von Hippel Lindau (VHL) disease. Approximately 40% of all cases of PGL/PCC cases are associated with germline pathogenic variants in the pseudo-hypoxic signaling pathway (Cluster I), kinase signaling (Cluster II), or Wingless and Int-1 (Wnt) signaling (Cluster III). Pathogenic variants in the SDHx genes (SDHA, SDHB, SDHC, and SDHD) and VHL gene are classified under the Cluster I genes. The SDH complex plays an important role in energy metabolism through the tricarboxylic acid (TCA) cycle. Both VHL and SDHx encode for proteins that target the protein HIF1-α for degradation. Pathogenic loss of function variants in VHL and SDHx genes leads to abnormal accumulation of HIF1-α and upregulation of downstream pathways, which results in increased expression of various proteins and augmentation of the Warburg effect. These negative effects may be mitigated by novel therapies such as HIF2-α inhibitors (e.g Belzutifan).
